UMP biosynthesis via de novo pathway in Anaeromyxobacter sp. (strain Fw109-5)

Class: Pyrimidine metabolism

Sub-pathway: (S)-dihydroorotate from bicarbonate
Step 2 of 3: Aspartate carbamoyltransferase catalytic subunit, gene pyrB (Anae109_2193), UniProt A7HCE9, EC 2.1.3.2
  carbamoyl phosphate + L-aspartate = N-carbamoyl-L-aspartate + phosphate + H(+) [RHEA:20013]
  Function: Catalyzes the condensation of carbamoyl phosphate and aspartate to form carbamoyl aspartate and inorganic phosphate, the committed step in the de novo pyrimidine nucleotide biosynthesis pathway.
  Evidence for the pathway: by sequence model

Sub-pathway: orotate from (S)-dihydroorotate (quinone route)
Step 1 of 1: Dihydroorotate dehydrogenase (quinone), gene pyrD (Anae109_2471), UniProt A7HD76, EC 1.3.5.2
  (S)-dihydroorotate + a quinone = orotate + a quinol [RHEA:30187]
  Cofactors: FMN
  Location: Cell membrane; Peripheral membrane protein
  Function: Catalyzes the conversion of dihydroorotate to orotate with quinone as electron acceptor.
  Evidence for the pathway: by sequence model
